# Bactoprenol-linked glucose translocase homolog from prophage CPS-53 (yfdG, b2350, UniProt P77682)

Organism: Escherichia coli K-12 MG1655
General function: transport
Specific function: Involved in O antigen modification. Involved in the translocation of bactoprenol-linked glucose across the cytoplasmic membrane (By similarity).

## Gene Ontology
Function: 5-aminolevulinate synthase activity; catalytic activity; glutamyl-tRNA reductase activity; heme biosynthetic process; integral component of membrane; NADP binding; oxidation-reduction process; plasma membrane; polysaccharide biosynthetic process; transport